# Metabolic pathways (part 30 of 40)
KEGG reference pathway map01100

Further reactions:
- Reaction R03706: (Alginate)n <=> Oligouronide with 4-deoxy-alpha-L-erythro-hex-4-enopyranuronosyl group [EC 4.2.2.11, 4.2.2.3]. Catalysed by poly(beta-D-mannuronate) lyase (algL, K01729).
- GDP-mannose <=> D-Mannose 1-phosphate. Reaction R00883: GDP + D-Mannose 1-phosphate <=> Orthophosphate + GDP-mannose [EC 2.7.7.22]. Enzyme: mannose-1-phosphate guanylyltransferase (GDP).
- GDP-mannose <=> Mannan. Reaction R00887: GDP-mannose + Mannan(n) <=> GDP + Mannan(n+1) [EC 2.4.1.-].
- Mannan <=> D-Mannose. Reaction R05816: Mannan + H2O <=> D-Mannose + Mannan [EC 3.2.1.137, 3.2.1.77]. Enzyme: mannan exo-1,2-1,6-alpha-mannosidase.
- GDP-mannose <=> 1,4-beta-D-Mannan. Reaction R00890: GDP-mannose + 1,4-beta-D-Mannan <=> GDP + 1,4-beta-D-Mannan [EC 2.4.1.-].
- 1,4-beta-D-Mannan <=> D-Mannose. Reaction R01332: 1,4-beta-D-Mannan + (n-1) H2O <=> n D-Mannose [EC 3.2.1.25, 3.2.1.78]. Catalysed by mannan endo-1,4-beta-mannosidase (gmuG, K01218); mannan endo-1,4-beta-mannosidase (MAN, K19355).
- GDP-mannose <=> 2-(alpha-D-Mannosyl)-3-phosphoglycerate. Reaction R05768: GDP-mannose + 3-Phospho-D-glycerate <=> GDP + 2-(alpha-D-Mannosyl)-3-phosphoglycerate [EC 2.4.1.217]. Catalysed by mannosyl-3-phosphoglycerate synthase (K05947).
- 2-(alpha-D-Mannosyl)-3-phosphoglycerate <=> 2-O-(alpha-D-Mannosyl)-D-glycerate. Reaction R05790: 2-(alpha-D-Mannosyl)-3-phosphoglycerate + H2O <=> 2-O-(alpha-D-Mannosyl)-D-glycerate + Orthophosphate [EC 3.1.3.70]. Catalysed by mannosyl-3-phosphoglycerate phosphatase (K07026).
- Reaction R07672: GDP-mannose <=> GDP-L-gulose [EC 5.1.3.18]. Catalysed by GDP-D-mannose 3', 5'-epimerase (GME, K10046).
- Reaction R07673: GDP-L-gulose <=> GDP-L-galactose [EC 5.1.3.-]. Catalysed by GDP-D-mannose 3', 5'-epimerase (GME, K10046).
- GDP-mannose <=> 2-O-(alpha-D-Mannosyl)-D-glycerate. Reaction R09666: GDP-mannose + D-Glycerate <=> GDP + 2-O-(alpha-D-Mannosyl)-D-glycerate [EC 2.4.1.269]. Catalysed by mannosylglycerate synthase (mgs, K18818).
- L-Galactose <=> L-Galactono-1,5-lactone. Reaction R12156: L-Galactose + NADP+ <=> L-Galactono-1,5-lactone + NADPH + H+ [EC 1.1.1.-]. Catalysed by L-galactose 1-dehydrogenase (NADP+) (lgaA, K23003).
- L-Galactono-1,5-lactone <=> L-Galactonate. Reaction R12155: L-Galactono-1,5-lactone + H2O <=> L-Galactonate [EC 3.1.1.-]. Catalysed by L-galactono-1,5-lactonase (lgaB, K23004).
- L-Galactonate <=> D-Tagaturonate. Reaction R12146: L-Galactonate + NAD+ <=> D-Tagaturonate + NADH + H+ [EC 1.1.1.414]. Catalysed by L-galactonate 5-dehydrogenase (lgaC, K23005); L-galactonate 5-dehydrogenase (lgoD, K23007).
- L-Galactono-1,4-lactone <=> Ascorbate. Reaction R00643: L-Galactono-1,4-lactone + Oxygen <=> Ascorbate + Hydrogen peroxide [EC 1.3.3.12]. Enzyme: L-galactonolactone oxidase.
- Ascorbate <=> Dehydroascorbate. Reaction R00068: Oxygen + 2 Ascorbate <=> 2 Dehydroascorbate + 2 H2O [EC 1.10.3.3]. Catalysed by L-ascorbate oxidase (K00423).
- Dehydroascorbate <=> (4R,5S)-4,5,6-Trihydroxy-2,3-dioxohexanoate. Reaction R04785: Dehydroascorbate + H2O <=> (4R,5S)-4,5,6-Trihydroxy-2,3-dioxohexanoate [EC 3.1.1.17]. Enzyme: gluconolactonase.
- Ascorbate <=> Monodehydroascorbate. Reaction R00095: NAD+ + 2 Ascorbate <=> NADH + 2 Monodehydroascorbate + H+ [EC 1.6.5.4]. Catalysed by monodehydroascorbate reductase (NADH) (K08232).
- Monodehydroascorbate <=> Dehydroascorbate. Reaction R03185: 2 Monodehydroascorbate + Acceptor <=> 2 Dehydroascorbate + Reduced acceptor.
- Monodehydroascorbate <=> Dehydroascorbate. Reaction R03186: 2 Monodehydroascorbate <=> Dehydroascorbate + Ascorbate [EC 1.11.1.11]. Enzyme: L-ascorbate peroxidase.
- Ascorbate <=> Dehydroascorbate. Reaction R00644: Ascorbate + Hydrogen peroxide <=> Dehydroascorbate + 2 H2O [EC 1.11.1.11]. Catalysed by L-ascorbate peroxidase (K00434).
- Ascorbate <=> Threonate. Reaction R00646: Ascorbate + Oxygen + H2O <=> Threonate + Oxalate.
- Threonate <=> 3-Dehydro-L-threonate. Reaction R03733: Threonate + NAD+ <=> 3-Dehydro-L-threonate + NADH + H+ [EC 1.1.1.129]. Enzyme: L-threonate 3-dehydrogenase.
- Ascorbate <=> Dehydroascorbate. Reaction R01108: Dehydroascorbate + 2 Glutathione <=> Glutathione disulfide + Ascorbate [EC 1.8.5.1]. Catalysed by glutathione dehydrogenase/transferase (DHAR, K21888).
- Ascorbate <=> Monodehydroascorbate. Reaction R09540: 2 Ascorbate + Hydrogen peroxide <=> 2 Monodehydroascorbate + 2 H2O [EC 1.11.1.11]. Catalysed by L-ascorbate peroxidase (K00434).
- L-Galactono-1,4-lactone <=> L-Galactonate. Reaction R07680: L-Galactono-1,4-lactone + H2O <=> L-Galactonate [EC 3.1.1.-].
- Deacetylcephalosporin C <=> Cephalosporin C. Reaction R03064: Cephalosporin C + CoA <=> Deacetylcephalosporin C + Acetyl-CoA [EC 2.3.1.175]. Catalysed by deacetylcephalosporin-C acetyltransferase (cefG, K12747).
- L-Alanine <=> Pyruvate. Reaction R00396: L-Alanine + NAD+ + H2O <=> Pyruvate + Ammonia + NADH + H+ [EC 1.4.1.1]. Catalysed by alanine dehydrogenase (ald, K00259); alanine dehydrogenase (ala, K19244).
- L-Alanine <=> L-Aspartate. Reaction R00397: L-Aspartate <=> L-Alanine + CO2 [EC 4.1.1.12]. Catalysed by aspartate 4-decarboxylase (asdA, K09758).
- L-Alanine <=> Pyruvate. Reaction R00400: L-Alanine + Oxaloacetate <=> Pyruvate + L-Aspartate [EC 2.6.1.12]. Enzyme: alanine---oxo-acid transaminase.
- Reaction R00401: L-Alanine <=> D-Alanine [EC 5.1.1.1]. Catalysed by alanine racemase (alr, K01775); Alr-MurF fusion protein (alr-murF, K01798).
- 4-Chlorobenzoate <=> 4-Chlorobenzoyl-CoA. Reaction R03932: ATP + 4-Chlorobenzoate + CoA <=> AMP + Diphosphate + 4-Chlorobenzoyl-CoA [EC 6.2.1.33]. Enzyme: 4-chlorobenzoate---CoA ligase.
- 4-Chlorobenzoyl-CoA <=> 4-Hydroxybenzoyl-CoA. Reaction R04101: 4-Chlorobenzoyl-CoA + H2O <=> 4-Hydroxybenzoyl-CoA + Cl- + H+ [EC 3.8.1.7]. Enzyme: 4-chlorobenzoyl-CoA dehalogenase.
- (1R,6S)-1,6-Dihydroxycyclohexa-2,4-diene-1-carboxylate <=> Benzoate. Reaction R05622: Benzoate + NADPH + H+ + Oxygen <=> (1R,6S)-1,6-Dihydroxycyclohexa-2,4-diene-1-carboxylate + NADP+ [EC 1.14.12.10]. Catalysed by benzoate/toluate 1,2-dioxygenase subunit alpha (benA-xylX, K05549); benzoate/toluate 1,2-dioxygenase subunit beta (benB-xylY, K05550); benzoate/toluate 1,2-dioxygenase reductase component (benC-xylZ, K05784).
- 2,3-Dihydroxytoluene <=> 2-Hydroxy-6-keto-2,4-heptadienoate. Reaction R04089: 2,3-Dihydroxytoluene + Oxygen <=> 2-Hydroxy-6-keto-2,4-heptadienoate [EC 1.13.11.2, 1.13.11.-]. Catalysed by catechol 2,3-dioxygenase (dmpB, xylE, K00446); catechol 2,3-dioxygenase (catE, K07104).
- Formylmethanofuran <=> Formate. Reaction R08060: Formylmethanofuran + H2O <=> Formate + Methanofuran [EC 1.2.7.12]. Catalysed by formylmethanofuran dehydrogenase subunit A (fwdA, fmdA, K00200); formylmethanofuran dehydrogenase subunit B (fwdB, fmdB, K00201); formylmethanofuran dehydrogenase subunit C (fwdC, fmdC, K00202); formylmethanofuran dehydrogenase subunit D (fwdD, fmdD, K00203); 4Fe-4S ferredoxin (fwdH, K00204); 4Fe-4S ferredoxin (fwdF, fmdF, K00205); 4Fe-4S ferredoxin (fwdG, K11260); formylmethanofuran dehydrogenase subunit E (fwdE, fmdE, K11261).
- Formate <=> Formyl phosphate. Reaction R00518: ATP + Formate <=> ADP + Formyl phosphate [EC 2.7.2.6]. Enzyme: formate kinase.
- Formate <=> CO2. Reaction R00519: Formate + NAD+ <=> H+ + CO2 + NADH [EC 1.17.1.9]. Catalysed by formate dehydrogenase (FDH, K00122); formate dehydrogenase major subunit (fdoG, fdhF, K00123); formate dehydrogenase iron-sulfur subunit (fdoH, fdsB, K00124); formate dehydrogenase subunit delta (fdsD, K00126); formate dehydrogenase subunit gamma (fdoI, fdsG, K00127); formate dehydrogenase beta subunit (fdwB, K22515).
- Formate <=> Formyl-CoA. Reaction R00521: Formyl-CoA + H2O <=> CoA + Formate [EC 3.1.2.10]. Enzyme: formyl-CoA hydrolase.
- Formyl-CoA <=> Oxalyl-CoA. Reaction R01908: Oxalyl-CoA <=> Formyl-CoA + CO2 [EC 4.1.1.8]. Catalysed by oxalyl-CoA decarboxylase (oxc, K01577).
- Formyl-CoA + Oxalate <=> Oxalyl-CoA + Formate. Reaction R07290: Formyl-CoA + Oxalate <=> Formate + Oxalyl-CoA [EC 2.8.3.16]. Catalysed by formyl-CoA transferase (frc, K07749).
- Formate <=> Oxalate. Reaction R00522: Oxalate <=> Formate + CO2 [EC 4.1.1.2]. Catalysed by oxalate decarboxylase (oxdD, K01569).
- Oxalate <=> Glyoxylate. Reaction R00466: Glyoxylate + Oxygen + H2O <=> Oxalate + Hydrogen peroxide [EC 1.2.3.5]. Enzyme: glyoxylate oxidase.
- Oxalate <=> Oxalyl-CoA. Reaction R01558: ATP + Oxalate + CoA <=> AMP + Diphosphate + Oxalyl-CoA [EC 6.2.1.8]. Catalysed by oxalate---CoA ligase (AAE3, K22133).
- Oxalate <=> Oxalyl-CoA. Reaction R01559: Succinyl-CoA + Oxalate <=> Succinate + Oxalyl-CoA [EC 2.8.3.2]. Enzyme: oxalate CoA-transferase.
- Formate <=> CO2. Reaction R03146: Formate + 2 Ferricytochrome b1 <=> CO2 + 2 Ferrocytochrome b1 + 2 H+ [EC 1.2.2.1]. Enzyme: formate dehydrogenase (cytochrome).
- Formate <=> CO2. Reaction R10797: Formate + Coenzyme F420 <=> CO2 + Reduced coenzyme F420 [EC 1.17.98.3]. Catalysed by formate dehydrogenase (coenzyme F420) beta subunit (fdhB, K00125); formate dehydrogenase (coenzyme F420) alpha subunit (fdhA, K22516).
- 5,10-Methenyltetrahydromethanopterin <=> 5,10-Methylenetetrahydromethanopterin. Reaction R08059: 5,10-Methylenetetrahydromethanopterin + NADP+ <=> 5,10-Methenyltetrahydromethanopterin + NADPH [EC 1.5.1.-]. Catalysed by methylenetetrahydrofolate/methylenetetrahydromethanopterin dehydrogenase (NADP+) (mtdA, K00300); methylene-tetrahydromethanopterin dehydrogenase (mtdB, K10714).
- Links Coenzyme M + 5-Methyl-H4SPT and 2-(Methylthio)ethanesulfonate + Tetrahydrosarcinapterin. Reaction R12291: 5-Methyl-H4SPT + Coenzyme M + 2 Sodium cation(side 1) <=> Tetrahydrosarcinapterin + 2-(Methylthio)ethanesulfonate + 2 Sodium cation(side 2) [EC 7.2.1.4]. Catalysed by tetrahydromethanopterin S-methyltransferase subunit A (mtrA, K00577); tetrahydromethanopterin S-methyltransferase subunit B (mtrB, K00578); tetrahydromethanopterin S-methyltransferase subunit C (mtrC, K00579); tetrahydromethanopterin S-methyltransferase subunit D (mtrD, K00580); tetrahydromethanopterin S-methyltransferase subunit E (mtrE, K00581); tetrahydromethanopterin S-methyltransferase subunit F (mtrF, K00582); tetrahydromethanopterin S-methyltransferase subunit G (mtrG, K00583); tetrahydromethanopterin S-methyltransferase subunit H (mtrH, K00584).
- L-Citrulline <=> L-Arginine. Reaction R00552: L-Arginine + H2O <=> L-Citrulline + Ammonia [EC 3.5.3.6]. Catalysed by arginine deiminase (arcA, K01478).
- L-Arginine <=> N(omega)-Hydroxyarginine. Reaction R00558: L-Arginine + Oxygen + NADPH + H+ <=> N(omega)-Hydroxyarginine + NADP+ + H2O [EC 1.14.13.39]. Catalysed by nitric-oxide synthase, brain (NOS1, K13240); nitric-oxide synthase, inducible (NOS2, K13241); nitric-oxide synthase, endothelial (NOS3, K13242).
- N(omega)-Hydroxyarginine <=> Nitric oxide. Reaction R00111: NADPH + 2 N(omega)-Hydroxyarginine + 2 Oxygen + H+ <=> NADP+ + 2 Nitric oxide + 2 L-Citrulline + 2 H2O [EC 1.14.13.39]. Catalysed by nitric-oxide synthase, brain (NOS1, K13240); nitric-oxide synthase, inducible (NOS2, K13241); nitric-oxide synthase, endothelial (NOS3, K13242).
- Nitric oxide <=> Nitrous oxide. Reaction R02492: 2 Nitric oxide + NADH + H+ <=> Nitrous oxide + NAD+ + H2O [EC 1.7.1.14]. Catalysed by fungal nitric oxide reductase (CYP55, K15877).
- Nitric oxide <=> Nitrous oxide. Reaction R09446: 2 Nitric oxide + NADPH + H+ <=> Nitrous oxide + NADP+ + H2O [EC 1.7.1.14]. Catalysed by fungal nitric oxide reductase (CYP55, K15877).
- Nitric oxide <=> Nitrous oxide. Reaction R09808: Nitric oxide + Azide <=> Nitrous oxide + Nitrogen [EC 1.7.1.14]. Catalysed by fungal nitric oxide reductase (CYP55, K15877).
- Nitric oxide <=> Nitrous oxide. Reaction R09809: Nitric oxide + Ammonia <=> Nitrous oxide + H2O [EC 1.7.1.14]. Catalysed by fungal nitric oxide reductase (CYP55, K15877).
- Nitric oxide <=> Nitrogen. Reaction R09996: 2 Nitric oxide <=> Nitrogen + Oxygen. Catalysed by nitric oxide dismutase (nod, K27148).
- Nitrogen <=> Ammonia. Reaction R05186: 16 ATP + Nitrogen + 4 Reduced flavodoxin + 16 H2O <=> 16 Orthophosphate + 16 ADP + 4 Oxidized flavodoxin + 2 Ammonia + Hydrogen [EC 1.19.6.1]. Enzyme: nitrogenase (flavodoxin).
- N(omega)-Hydroxyarginine <=> Nitric oxide. Reaction R11713: 2 N(omega)-Hydroxyarginine + Reduced flavodoxin + 2 Oxygen <=> 2 L-Citrulline + 2 Nitric oxide + Oxidized flavodoxin + 2 H2O [EC 1.14.14.47]. Catalysed by nitric-oxide synthase, bacterial (nos, K00491).
- L-Arginine <=> 4-Guanidinobutanamide. Reaction R00559: L-Arginine + Oxygen <=> 4-Guanidinobutanamide + CO2 + H2O [EC 1.13.12.1]. Enzyme: arginine 2-monooxygenase.
- 4-Guanidinobutanamide <=> 4-Guanidinobutanoate. Reaction R03180: 4-Guanidinobutanamide + H2O <=> 4-Guanidinobutanoate + Ammonia [EC 3.5.1.4]. Catalysed by amidase (amiE, K01426).
- 4-Guanidinobutanoate <=> 4-Aminobutanoate. Reaction R01989: L-Arginine + 4-Aminobutanoate <=> L-Ornithine + 4-Guanidinobutanoate [EC 2.1.4.1]. Catalysed by glycine amidinotransferase (GATM, K00613).
- 4-Aminobutanoate <=> Homocarnosine. Reaction R01991: ATP + L-Histidine + 4-Aminobutanoate <=> ADP + Orthophosphate + Homocarnosine [EC 6.3.2.11]. Catalysed by carnosine synthase (CRNS1, ATPGD1, K14755).
- 4-Aminobutanoate <=> Homocarnosine. Reaction R01992: Homocarnosine + H2O <=> 4-Aminobutanoate + L-Histidine [EC 3.4.13.18, 3.4.13.20]. Catalysed by beta-Ala-His dipeptidase (CNDP1, K05604); cytosolic nonspecific dipeptidase (CNDP2, K08660).
- 4-Guanidinobutanoate <=> 4-Aminobutanoate. Reaction R01990: 4-Guanidinobutanoate + H2O <=> 4-Aminobutanoate + Urea [EC 3.5.3.7]. Catalysed by guanidinobutyrase (gbuA, K12255); taurocyamine/4-guanidinobutanoate/3-guanidinopropanoate hydrolase (GDAH, AGMAT, K27001).
- L-Arginine <=> Octopine. Reaction R00562: Octopine + NAD+ + H2O <=> L-Arginine + Pyruvate + NADH + H+ [EC 1.5.1.11]. Catalysed by D-octopine dehydrogenase (ODH1, K23233).
- L-Arginine <=> Nopaline. Reaction R00563: Nopaline + NADP+ + H2O <=> L-Arginine + 2-Oxoglutarate + NADPH + H+ [EC 1.5.1.19]. Catalysed by D-nopaline dehydrogenase (nos, K00296).
- Reaction R00567: L-Arginine <=> D-Arginine [EC 5.1.1.10, 5.1.1.9]. Catalysed by amino-acid racemase (racX, ygeA, K25316); amino-acid racemase (alr, bsrV, K25317).
- D-Arginine <=> 5-Guanidino-2-oxopentanoate. Reaction R02923: D-Arginine + H2O + Oxygen <=> 5-Guanidino-2-oxopentanoate + Ammonia + Hydrogen peroxide [EC 1.4.3.3]. Catalysed by D-amino-acid oxidase (DAO, aao, K00273).
- 5-Guanidino-2-oxopentanoate <=> 4-Guanidinobutanal. Reaction R03178: 5-Guanidino-2-oxopentanoate <=> 4-Guanidinobutanal + CO2 [EC 4.1.1.75]. Catalysed by 5-guanidino-2-oxopentanoate decarboxylase (aruI, K12253).
- 4-Guanidinobutanal <=> 4-Guanidinobutanoate. Reaction R03177: 4-Guanidinobutanal + NAD+ + H2O <=> 4-Guanidinobutanoate + NADH + H+ [EC 1.2.1.54]. Catalysed by 4-guanidinobutyraldehyde dehydrogenase / NAD-dependent aldehyde dehydrogenase (kauB, K12254).
- D-Arginine <=> 5-Guanidino-2-oxopentanoate. Reaction R02924: D-Arginine + 2-Oxo acid <=> 5-Guanidino-2-oxopentanoate + D-Amino acid [EC 2.6.1.21]. Catalysed by D-alanine transaminase (dat, K00824).
- L-Arginine <=> 5-Guanidino-2-oxopentanoate. Reaction R08197: L-Arginine + Pyruvate <=> 5-Guanidino-2-oxopentanoate + L-Alanine [EC 2.6.1.84]. Catalysed by arginine:pyruvate transaminase (aruH, K12252).
- L-Arginine <=> 5-Guanidino-2-oxopentanoate. Reaction R11604: L-Arginine + H2O + Oxygen <=> 5-Guanidino-2-oxopentanoate + Ammonia + Hydrogen peroxide [EC 1.4.3.25]. Catalysed by L-arginine oxidase (K21639).
- L-Arginine <=> N(omega)-Hydroxyarginine. Reaction R11712: 2 L-Arginine + 2 Reduced flavodoxin + 2 Oxygen <=> 2 N(omega)-Hydroxyarginine + 2 Oxidized flavodoxin + 2 H2O [EC 1.14.14.47]. Catalysed by nitric-oxide synthase, bacterial (nos, K00491).
- L-Arginine <=> Nopaline. Reaction R12706: Nopaline + H2O + Acceptor <=> L-Arginine + 2-Oxoglutarate + Reduced acceptor. Catalysed by nopaline oxidase subunit A (noxA, K24952); nopaline oxidase subunit B (noxB, K24953).
- L-Arginine <=> Octopine. Reaction R12707: Octopine + H2O + Acceptor <=> L-Arginine + Pyruvate + Reduced acceptor. Catalysed by octopine oxidase subunit A (ooxA, K24954); octopine oxidase subunit B (ooxB, K24955).
- L-Citrulline <=> L-Arginine. Reaction R00557: 2 L-Arginine + 4 Oxygen + 3 NADPH + 3 H+ <=> 2 Nitric oxide + 2 L-Citrulline + 3 NADP+ + 4 H2O [EC 1.14.13.39]. Catalysed by nitric-oxide synthase, brain (NOS1, K13240); nitric-oxide synthase, inducible (NOS2, K13241); nitric-oxide synthase, endothelial (NOS3, K13242).
- L-Citrulline <=> L-Arginine. Reaction R11711: 2 L-Arginine + 3 Reduced flavodoxin + 4 Oxygen <=> 2 L-Citrulline + 2 Nitric oxide + 3 Oxidized flavodoxin + 4 H2O [EC 1.14.14.47]. Catalysed by nitric-oxide synthase, bacterial (nos, K00491).
- GDP-valienol + Validamine 7-phosphate <=> Validoxylamine A 7'-phosphate. Reaction R11497: GDP-valienol + Validamine 7-phosphate <=> Validoxylamine A 7'-phosphate + GDP [EC 2.5.1.135]. Catalysed by validamine 7-phosphate valienyltransferase (valL, salC, K20436).
- Reaction R06329: Gibberellin A12 <=> Gibberellin A53. Catalysed by gibberellin 13-oxidase (CYP714B, K20666).
- Dihydrosanguinarine <=> 10-Hydroxydihydrosanguinarine. Reaction R04702: Dihydrosanguinarine + [Reduced NADPH---hemoprotein reductase] + Oxygen <=> 10-Hydroxydihydrosanguinarine + [Oxidized NADPH---hemoprotein reductase] + H2O [EC 1.14.14.100]. Enzyme: dihydrosanguinarine 10-monooxygenase.
- 10-Hydroxydihydrosanguinarine <=> Dihydrochelirubine. Reaction R04707: S-Adenosyl-L-methionine + 10-Hydroxydihydrosanguinarine <=> S-Adenosyl-L-homocysteine + Dihydrochelirubine + H+ [EC 2.1.1.119]. Enzyme: 10-hydroxydihydrosanguinarine 10-O-methyltransferase.
- Dihydrochelirubine <=> 12-Hydroxydihydrochelirubine. Reaction R04708: Dihydrochelirubine + [Reduced NADPH---hemoprotein reductase] + Oxygen <=> 12-Hydroxydihydrochelirubine + [Oxidized NADPH---hemoprotein reductase] + H2O [EC 1.14.14.101]. Enzyme: dihydrochelirubine 12-monooxygenase.
- Indole <=> L-Tryptophan. Reaction R00673: L-Tryptophan + H2O <=> Indole + Pyruvate + Ammonia [EC 4.1.99.1]. Catalysed by tryptophanase (tnaA, K01667).
- Indole <=> L-Tryptophan. Reaction R00674: L-Serine + Indole <=> L-Tryptophan + H2O [EC 4.2.1.122, 4.2.1.20]. Catalysed by tryptophan synthase alpha chain (trpA, K01695); tryptophan synthase beta chain (trpB, K01696); tryptophan synthase beta chain (trpB, K06001).
- Reaction R08609: Indole <=> Indole-3-acetate [EC 2.5.1.-].
- Reaction R06332: Gibberellin A9 <=> Gibberellin A20. Catalysed by gibberellin 13-oxidase (GA13ox, K24460).
- 3-Dehydroshikimate <=> Shikimate. Reaction R02415: Shikimate + PQQ <=> 3-Dehydroshikimate + PQQH2 [EC 1.1.5.8]. Catalysed by quinate dehydrogenase (quinone) (quiA, K05358).
- 3-Dehydroshikimate <=> Shikimate. Reaction R06847: Shikimate + NAD+ <=> 3-Dehydroshikimate + NADH + H+ [EC 1.1.1.24, 1.1.1.282]. Catalysed by quinate/shikimate dehydrogenase (ydiB, K05887); quinate/shikimate dehydrogenase (NAD+) (qsuD, K25901).
- L-Gulono-1,4-lactone <=> D-Glucuronolactone. Reaction R03183: L-Gulono-1,4-lactone + NADP+ <=> D-Glucuronolactone + NADPH + H+ [EC 1.1.1.20]. Enzyme: glucuronolactone reductase.
- 2-Aminomuconate semialdehyde <=> Picolinic acid. Reaction R11022: 2-Aminomuconate semialdehyde <=> Picolinic acid + H2O. Non-enzymatic.
- Pyridoxal phosphate <=> Pyridoxamine phosphate. Reaction R00277: Pyridoxamine phosphate + H2O + Oxygen <=> Pyridoxal phosphate + Ammonia + Hydrogen peroxide [EC 1.4.3.5]. Catalysed by pyridoxamine 5'-phosphate oxidase (pdxH, PNPO, K00275).
- Pyridoxamine phosphate <=> Pyridoxamine. Reaction R02493: ATP + Pyridoxamine <=> ADP + Pyridoxamine phosphate [EC 2.7.1.35]. Catalysed by pyridoxine kinase (pdxK, pdxY, K00868).
- Pyridoxamine phosphate <=> Pyridoxamine. Reaction R02494: Pyridoxamine + Orthophosphate <=> Pyridoxamine phosphate + H2O [EC 3.1.3.74]. Catalysed by pyridoxal phosphatase (PDXP, K07758); pyridoxal phosphate phosphatase PHOSPHO2 (PHOSPHO2, K13248).
- D-Gluconic acid <=> D-Glucono-1,5-lactone. Reaction R01519: D-Glucono-1,5-lactone + H2O <=> D-Gluconic acid [EC 3.1.1.17]. Catalysed by gluconolactonase (gnl, RGN, K01053).
- D-Glucono-1,5-lactone <=> D-Glucose. Reaction R00305: D-Glucose + Quinone <=> D-Glucono-1,5-lactone + Hydroquinone [EC 1.1.5.9]. Catalysed by glucose 1-dehydrogenase (FAD, quinone) (GLD, K00115); glucose dehydrogenase (gdh, K19813).
- D-Glucono-1,5-lactone <=> beta-D-Glucose. Reaction R01520: beta-D-Glucose + NAD+ <=> D-Glucono-1,5-lactone + NADH + H+ [EC 1.1.1.47]. Catalysed by glucose 1-dehydrogenase (gdh, K00034).
- D-Glucono-1,5-lactone <=> beta-D-Glucose. Reaction R01521: beta-D-Glucose + NADP+ <=> D-Glucono-1,5-lactone + NADPH + H+ [EC 1.1.1.47]. Catalysed by glucose 1-dehydrogenase (gdh, K00034).
- D-Glucono-1,5-lactone <=> beta-D-Glucose. Reaction R01522: beta-D-Glucose + Oxygen <=> D-Glucono-1,5-lactone + Hydrogen peroxide [EC 1.1.3.4, 1.1.3.5]. Catalysed by hexose oxidase (HOX, K21840); glucose oxidase (GOX, K28748).
- D-Glucono-1,5-lactone <=> D-Glucose. Reaction R06620: D-Glucose + Ubiquinone <=> D-Glucono-1,5-lactone + Ubiquinol [EC 1.1.5.2]. Catalysed by quinoprotein glucose dehydrogenase (gcd, K00117).
- D-Glucono-1,5-lactone <=> D-Glucose. Reaction R07147: D-Glucose + NADP+ <=> D-Glucono-1,5-lactone + NADPH + H+ [EC 1.1.1.119, 1.1.1.359, 1.1.1.360]. Catalysed by glucose/galactose 1-dehydrogenase (NADP+) (gdh2, gdhA, K18124); aldose 1-dehydrogenase [NAD(P)+] (ssgdh, K18125).
- D-Gluconic acid <=> 6-Phospho-D-gluconate. Reaction R01737: ATP + D-Gluconic acid <=> ADP + 6-Phospho-D-gluconate [EC 2.7.1.12]. Catalysed by gluconokinase (idnK, gntK, K00851); gluconokinase (gntK, K25031).
- 2-Dehydro-3-deoxy-D-gluconate <=> (4S)-4,6-Dihydroxy-2,5-dioxohexanoate. Reaction R01542: 2-Dehydro-3-deoxy-D-gluconate + NAD+ <=> (4S)-4,6-Dihydroxy-2,5-dioxohexanoate + NADH + H+ [EC 1.1.1.125, 1.1.1.127]. Catalysed by 2-dehydro-3-deoxy-D-gluconate 5-dehydrogenase (kduD, K00065).
- Nicotine <=> Nicotinate + 1-Methylpyrrolinium. Reaction R02861: Nicotine + CO2 + H+ <=> 1-Methylpyrrolinium + Nicotinate.
- (S)-6-Hydroxynicotine <=> 5-(N-Methyl-4,5-dihydro-1H-pyrrol-2-yl)pyridin-2-ol. Reaction R11048: (S)-6-Hydroxynicotine + Oxygen <=> 5-(N-Methyl-4,5-dihydro-1H-pyrrol-2-yl)pyridin-2-ol + Hydrogen peroxide [EC 1.5.3.5]. Catalysed by (S)-6-hydroxynicotine oxidase (nctB, 6-hlno, K19826).
- 5-(N-Methyl-4,5-dihydro-1H-pyrrol-2-yl)pyridin-2-ol <=> 6-Hydroxypseudooxynicotine. Reaction R11049: 5-(N-Methyl-4,5-dihydro-1H-pyrrol-2-yl)pyridin-2-ol + H2O <=> 6-Hydroxypseudooxynicotine [EC 1.5.3.5, 1.5.3.6]. Enzyme: (S)-6-hydroxynicotine oxidase.
- (R)-6-Hydroxynicotine <=> 5-(N-Methyl-4,5-dihydro-1H-pyrrol-2-yl)pyridin-2-ol. Reaction R11050: (R)-6-Hydroxynicotine + Oxygen <=> 5-(N-Methyl-4,5-dihydro-1H-pyrrol-2-yl)pyridin-2-ol + Hydrogen peroxide [EC 1.5.3.6]. Catalysed by (R)-6-hydroxynicotine oxidase (6-hdno, K19890).
- O-Phospho-L-serine <=> L-Cysteine. Reaction R07274: O-Phospho-L-serine + Hydrogen sulfide <=> L-Cysteine + Orthophosphate [EC 2.5.1.47, 2.5.1.65]. Catalysed by cysteine synthase (cysK, K01738); cysteine synthase / O-phosphoserine sulfhydrylase / cystathionine beta-synthase (cysO, K10150).
- O-Phospho-L-serine <=> S-Sulfo-L-cysteine. Reaction R12092: O-Phospho-L-serine + Thiosulfate <=> S-Sulfo-L-cysteine + Orthophosphate [EC 2.8.5.1]. Catalysed by S-sulfo-L-cysteine synthase (3-phospho-L-serine-dependent) (cysK2, K22847).
- O-Phospho-L-serine <=> L-Serine. Reaction R12342: ADP + L-Serine <=> AMP + O-Phospho-L-serine [EC 2.7.1.226]. Catalysed by L-serine kinase (ADP) (serK, K23370).
- 3-Phosphonopyruvate <=> 2-Amino-3-phosphonopropanoate. Reaction R04051: 3-Phosphonopyruvate + L-Glutamate <=> 2-Amino-3-phosphonopropanoate + 2-Oxoglutarate [EC 2.6.1.-].
- 3-Phosphonopyruvate <=> Pyruvate. Reaction R08200: 3-Phosphonopyruvate + H2O <=> Pyruvate + Orthophosphate [EC 3.11.1.3]. Catalysed by phosphonopyruvate hydrolase (pphA, K19669).
- Thiamine <=> Thiamine aldehyde. Reaction R00033: Thiamine + Oxygen <=> Hydrogen peroxide + Thiamine aldehyde [EC 1.1.3.23]. Enzyme: thiamine oxidase.
- Thiamine aldehyde <=> Thiamine acetic acid. Reaction R00072: Thiamine aldehyde + Oxygen + H2O <=> Hydrogen peroxide + Thiamine acetic acid [EC 1.1.3.23]. Enzyme: thiamine oxidase.
- Thiamine <=> 5-(2-Hydroxyethyl)-4-methylthiazole + 4-Amino-5-hydroxymethyl-2-methylpyrimidine. Reaction R02133: Thiamine + H2O <=> 4-Amino-5-hydroxymethyl-2-methylpyrimidine + 5-(2-Hydroxyethyl)-4-methylthiazole + H+ [EC 3.5.99.2]. Catalysed by hydroxymethylpyrimidine/phosphomethylpyrimidine kinase / thiaminase (THI20, K00877); thiaminase (transcriptional activator TenA) (tenA, K03707).
- Thiamine <=> Thiamin monophosphate. Reaction R02134: ATP + Thiamine <=> ADP + Thiamin monophosphate [EC 2.7.1.89]. Catalysed by thiamine kinase (thiK, K07251).
- Thiamine <=> 5-(2-Hydroxyethyl)-4-methylthiazole. Reaction R02863: Thiamine + Pyridine <=> Heteropyrithiamine + 5-(2-Hydroxyethyl)-4-methylthiazole [EC 2.5.1.2]. Catalysed by thiamine pyridinylase (K10811).
- Reaction R11314: Thiamine <=> N-Formyl-4-amino-5-aminomethyl-2-methylpyrimidine. Non-enzymatic.
- N-Formyl-4-amino-5-aminomethyl-2-methylpyrimidine <=> 4-Amino-5-aminomethyl-2-methylpyrimidine. Reaction R11313: N-Formyl-4-amino-5-aminomethyl-2-methylpyrimidine + H2O <=> 4-Amino-5-aminomethyl-2-methylpyrimidine + Formate [EC 3.5.1.-]. Catalysed by formylaminopyrimidine deformylase (ylmB, K20895); formylaminopyrimidine deformylase / aminopyrimidine aminohydrolase (TENA_E, K20896).
- 4-Amino-5-aminomethyl-2-methylpyrimidine <=> 4-Amino-5-hydroxymethyl-2-methylpyrimidine. Reaction R09993: 4-Amino-5-aminomethyl-2-methylpyrimidine + H2O <=> 4-Amino-5-hydroxymethyl-2-methylpyrimidine + Ammonia [EC 3.5.99.2, 3.5.99.-]. Catalysed by hydroxymethylpyrimidine/phosphomethylpyrimidine kinase / thiaminase (THI20, K00877); thiaminase (transcriptional activator TenA) (tenA, K03707); formylaminopyrimidine deformylase / aminopyrimidine aminohydrolase (TENA_E, K20896); thiamine phosphate phosphatase / amino-HMP aminohydrolase (TH2, K22911).
- Tryptamine <=> Indole-3-acetaldehyde. Reaction R02173: Tryptamine + H2O + Oxygen <=> Indole-3-acetaldehyde + Ammonia + Hydrogen peroxide [EC 1.4.3.22, 1.4.3.4]. Catalysed by monoamine oxidase (MAO, aofH, K00274); diamine oxidase (AOC1, ABP1, K11182).
- Tryptamine <=> N-Methyltryptamine. Reaction R02174: S-Adenosyl-L-methionine + Tryptamine <=> S-Adenosyl-L-homocysteine + N-Methyltryptamine [EC 2.1.1.49]. Catalysed by methyltransferase (INMT, TEMT, K00562).
- Tryptamine <=> N-Hydroxyl-tryptamine. Reaction R08604: Tryptamine + Oxygen + NADPH <=> N-Hydroxyl-tryptamine + H2O + NADP+ [EC 1.14.13.-].
- Reaction R08605: N-Hydroxyl-tryptamine <=> Indole-3-acetaldehyde oxime [EC 2.5.1.-].
- Pregnenolone <=> 3beta-Hydroxypregn-5-en-20-one sulfate. Reaction R08942: Pregnenolone + Sulfate <=> 3beta-Hydroxypregn-5-en-20-one sulfate + H2O [EC 3.1.6.2]. Catalysed by steryl-sulfatase (STS, K01131).
- Pregnenolone <=> 3beta-Hydroxypregn-5-en-20-one sulfate. Reaction R08978: Pregnenolone + 3'-Phosphoadenylyl sulfate <=> 3beta-Hydroxypregn-5-en-20-one sulfate + Adenosine 3',5'-bisphosphate [EC 2.8.2.14, 2.8.2.2]. Catalysed by alcohol sulfotransferase (SULT2B, K01015).
- 17alpha-Hydroxyprogesterone <=> Androstenedione. Reaction R08518: 17alpha-Hydroxyprogesterone + [Reduced NADPH---hemoprotein reductase] + Oxygen <=> Androstenedione + Acetate + [Oxidized NADPH---hemoprotein reductase] + H2O [EC 1.14.14.32]. Catalysed by steroid 17alpha-monooxygenase / 17alpha-hydroxyprogesterone deacetylase (CYP17A, K00512).
- Androstenedione <=> 11beta-Hydroxyandrost-4-ene-3,17-dione. Reaction R02725: 2 Reduced adrenal ferredoxin + Androstenedione + Oxygen + 2 H+ <=> 11beta-Hydroxyandrost-4-ene-3,17-dione + 2 Oxidized adrenal ferredoxin + H2O [EC 1.14.15.4]. Catalysed by steroid 11beta-monooxygenase (CYP11B1, K00497); steroid 11beta-monooxygenase / corticosterone 18-monooxygenase (CYP11B2, K07433).
- 11beta-Hydroxyandrost-4-ene-3,17-dione <=> Adrenosterone. Reaction R04758: 11beta-Hydroxyandrost-4-ene-3,17-dione + NADP+ <=> Adrenosterone + NADPH + H+ [EC 1.1.1.146]. Catalysed by corticosteroid 11-beta-dehydrogenase isozyme 1 (HSD11B1, K15680).
- Androstenedione <=> Androsta-1,4-diene-3,17-dione. Reaction R09884: Androstenedione + Acceptor <=> Androsta-1,4-diene-3,17-dione + Reduced acceptor [EC 1.3.99.4]. Catalysed by 3-oxosteroid 1-dehydrogenase (kstD, K05898).
- Androsta-1,4-diene-3,17-dione <=> 9alpha-Hydroxyandrosta-1,4-diene-3,17-dione. Reaction R09860: Androsta-1,4-diene-3,17-dione + 2 Reduced ferredoxin + 2 H+ + Oxygen <=> 9alpha-Hydroxyandrosta-1,4-diene-3,17-dione + 2 Oxidized ferredoxin + H2O [EC 1.14.15.30]. Catalysed by 3-ketosteroid 9alpha-monooxygenase subunit A (kshA, K15982); 3-ketosteroid 9alpha-monooxygenase subunit B (kshB, K15983).
- Reaction R09885: 9alpha-Hydroxyandrosta-1,4-diene-3,17-dione <=> 3-Hydroxy-9,10-secoandrosta-1,3,5(10)-triene-9,17-dione. Non-enzymatic.
- 3-Hydroxy-9,10-secoandrosta-1,3,5(10)-triene-9,17-dione <=> 3,4-Dihydroxy-9,10-secoandrosta-1,3,5(10)-triene-9,17-dione. Reaction R09819: 3-Hydroxy-9,10-secoandrosta-1,3,5(10)-triene-9,17-dione + Reduced FMN + Oxygen <=> 3,4-Dihydroxy-9,10-secoandrosta-1,3,5(10)-triene-9,17-dione + FMN + H2O [EC 1.14.14.12]. Catalysed by 3-hydroxy-9,10-secoandrosta-1,3,5(10)-triene-9,17-dione monooxygenase (hsaA, K16047); 3-hydroxy-9,10-secoandrosta-1,3,5(10)-triene-9,17-dione monooxygenase reductase component (hsaB, K16048).
- 3,4-Dihydroxy-9,10-secoandrosta-1,3,5(10)-triene-9,17-dione <=> 3-Hydroxy-5,9,17-trioxo-4,5:9,10-disecoandrosta-1(10),2-dien-4-oate. Reaction R04597: 3,4-Dihydroxy-9,10-secoandrosta-1,3,5(10)-triene-9,17-dione + Oxygen <=> 3-Hydroxy-5,9,17-trioxo-4,5:9,10-disecoandrosta-1(10),2-dien-4-oate [EC 1.13.11.25]. Catalysed by 3,4-dihydroxy-9,10-secoandrosta-1,3,5(10)-triene-9,17-dione 4,5-dioxygenase (hsaC, K16049).
- 3-Hydroxy-5,9,17-trioxo-4,5:9,10-disecoandrosta-1(10),2-dien-4-oate <=> 3-[(3aS,4S,7aS)-7a-Methyl-1,5-dioxo-octahydro-1H-inden-4-yl]propanoate. Reaction R09883: 3-Hydroxy-5,9,17-trioxo-4,5:9,10-disecoandrosta-1(10),2-dien-4-oate + H2O <=> 3-[(3aS,4S,7aS)-7a-Methyl-1,5-dioxo-octahydro-1H-inden-4-yl]propanoate + (2Z,4Z)-2-Hydroxyhexa-2,4-dienoate [EC 3.7.1.17]. Catalysed by 4,5:9,10-diseco-3-hydroxy-5,9,17-trioxoandrosta-1(10),2-diene-4-oate hydrolase (hsaD, K16050).
- 3-[(3aS,4S,7aS)-7a-Methyl-1,5-dioxo-octahydro-1H-inden-4-yl]propanoate <=> 3-[(3aS,4S,7aS)-7a-Methyl-1,5-dioxo-octahydro-1H-inden-4-yl]propanoyl-CoA. Reaction R10769: ATP + 3-[(3aS,4S,7aS)-7a-Methyl-1,5-dioxo-octahydro-1H-inden-4-yl]propanoate + CoA <=> AMP + Diphosphate + 3-[(3aS,4S,7aS)-7a-Methyl-1,5-dioxo-octahydro-1H-inden-4-yl]propanoyl-CoA [EC 6.2.1.41]. Catalysed by HIP---CoA ligase (fadD3, K18687).
- Androstenedione <=> 5alpha-Androstane-3,17-dione. Reaction R10242: 5alpha-Androstane-3,17-dione + NADP+ <=> Androstenedione + NADPH + H+ [EC 1.3.1.22]. Catalysed by 3-oxo-5-alpha-steroid 4-dehydrogenase 1 (SRD5A1, K12343); 3-oxo-5-alpha-steroid 4-dehydrogenase 2 (SRD5A2, K12344); 3-oxo-5-alpha-steroid 4-dehydrogenase 3 / polyprenol reductase (SRD5A3, K12345).
- 5alpha-Androstane-3,17-dione <=> Dihydrotestosterone. Reaction R13220: 5alpha-Androstane-3,17-dione + NADPH + H+ <=> Dihydrotestosterone + NADP+ [EC 1.1.1.51, 1.1.1.64]. Catalysed by aldo-keto reductase family 1 member C3 (AKR1C3, K04119); testosterone 17beta-dehydrogenase (NADP+) (HSD17B3, K10207).
- 5alpha-Androstane-3,17-dione <=> Dihydrotestosterone. Reaction R13221: 5alpha-Androstane-3,17-dione + NADH + H+ <=> Dihydrotestosterone + NAD+ [EC 1.1.1.51]. Catalysed by aldo-keto reductase family 1 member C3 (AKR1C3, K04119).
- Androsterone <=> 5alpha-Androstane-3,17-dione. Reaction R02476: Androsterone + NAD+ <=> 5alpha-Androstane-3,17-dione + NADH + H+ [EC 1.1.1.209, 1.1.1.213, 1.1.1.239, 1.1.1.357, 1.1.1.50, 1.1.1.-]. Catalysed by 3alpha-hydroxysteroid 3-dehydrogenase / chlordecone reductase (AKR1C4, K00037); 3alpha-hydroxysteroid 3-dehydrogenase (AKR1C2, K00089); 17beta-estradiol 17-dehydrogenase / all-trans-retinol dehydrogenase (NAD+) / 3alpha(17beta)-hydroxysteroid dehydrogenase (NAD+) (HSD17B6, K13369); 11-cis-retinol dehydrogenase / 3alpha-hydroxysteroid dehydrogenase (RDH5, K00061); retinol dehydrogenase / 3alpha-hydroxysteroid dehydrogenase (DHRS9, K11149).
- Androsterone <=> 5alpha-Androstane-3,17-dione. Reaction R02477: Androsterone + NADP+ <=> 5alpha-Androstane-3,17-dione + NADPH + H+ [EC 1.1.1.209, 1.1.1.213, 1.1.1.357, 1.1.1.50]. Catalysed by 3alpha-hydroxysteroid 3-dehydrogenase / chlordecone reductase (AKR1C4, K00037); 3alpha-hydroxysteroid 3-dehydrogenase (AKR1C2, K00089).
- Androsterone <=> Androsterone glucuronide. Reaction R02478: Androsterone + UDP-glucuronate <=> Androsterone glucuronide + UDP [EC 2.4.1.17]. Catalysed by glucuronosyltransferase (UGT, K00699).
- Reaction R05846: 4,21-Dehydrogeissoschizine <=> Cathenamine. Non-enzymatic.
- Cathenamine <=> Ajmalicine. Reaction R05847: Cathenamine + NADPH + H+ <=> Ajmalicine + NADP+.
- Ajmalicine <=> Serpentine. Reaction R05849: Ajmalicine + [Reduced NADPH---hemoprotein reductase] + Oxygen <=> Serpentine + [Oxidized NADPH---hemoprotein reductase] + 2 H2O + 2 H+ [EC 1.14.14.-]. Catalysed by alstonine synthase (CYP71AY1, K23494).
- Reaction R05852: 4,21-Dehydrogeissoschizine <=> Stemmadenine.
- Ajmaline <=> 4-Methylajmaline. Reaction R13356: S-Adenosyl-L-methionine + Ajmaline <=> S-Adenosyl-L-homocysteine + 4-Methylajmaline [EC 2.1.1.393]. Catalysed by ajmaline N-methyltransferase (ANMT, K27844).
- Progesterone <=> 20alpha-Hydroxy-4-pregnen-3-one. Reaction R02207: 20alpha-Hydroxy-4-pregnen-3-one + NAD+ <=> Progesterone + NADH + H+ [EC 1.1.1.149]. Catalysed by 20alpha/3alpha-hydroxysteroid dehydrogenase / dihydrodiol dehydrogenase (AKR1C1, K00212); 20alpha-hydroxysteroid dehydrogenase (K05295).
- Progesterone <=> 20alpha-Hydroxy-4-pregnen-3-one. Reaction R02209: 20alpha-Hydroxy-4-pregnen-3-one + NADP+ <=> Progesterone + NADPH + H+ [EC 1.1.1.149]. Catalysed by 20alpha/3alpha-hydroxysteroid dehydrogenase / dihydrodiol dehydrogenase (AKR1C1, K00212); 20alpha-hydroxysteroid dehydrogenase (K05295).
- Progesterone <=> 5beta-Pregnane-3,20-dione. Reaction R02215: 5beta-Pregnane-3,20-dione + Acceptor <=> Progesterone + Reduced acceptor [EC 1.3.99.6]. Catalysed by 3-oxo-5-beta-steroid 4-dehydrogenase (AKR1D1, K00251).
- 5beta-Pregnane-3,20-dione <=> Pregnanolone. Reaction R04845: Pregnanolone + NAD+ <=> 5beta-Pregnane-3,20-dione + NADH + H+ [EC 1.1.1.50]. Catalysed by 3alpha-hydroxysteroid 3-dehydrogenase / chlordecone reductase (AKR1C4, K00037).
- 5beta-Pregnane-3,20-dione <=> Pregnanolone. Reaction R04846: Pregnanolone + NADP+ <=> 5beta-Pregnane-3,20-dione + NADPH + H+ [EC 1.1.1.50]. Catalysed by 3alpha-hydroxysteroid 3-dehydrogenase / chlordecone reductase (AKR1C4, K00037).
- Progesterone <=> 11beta-Hydroxyprogesterone. Reaction R02218: Progesterone + 2 Reduced ferredoxin + Oxygen + 2 H+ <=> 11beta-Hydroxyprogesterone + 2 Oxidized ferredoxin + H2O [EC 1.14.15.4]. Catalysed by steroid 11beta-monooxygenase (CYP11B1, K00497); steroid 11beta-monooxygenase / corticosterone 18-monooxygenase (CYP11B2, K07433).
- 11beta-Hydroxyprogesterone <=> Corticosterone. Reaction R03849: 11beta-Hydroxyprogesterone + [Reduced NADPH---hemoprotein reductase] + Oxygen <=> Corticosterone + [Oxidized NADPH---hemoprotein reductase] + H2O [EC 1.14.14.16]. Catalysed by steroid 21-monooxygenase (CYP21A, K00513).
- Progesterone <=> 5beta-Pregnane-3,20-dione. Reaction R02219: Progesterone + NADPH + H+ <=> 5beta-Pregnane-3,20-dione + NADP+ [EC 1.3.1.3, 1.3.99.6]. Catalysed by 3-oxo-5-beta-steroid 4-dehydrogenase (AKR1D1, K00251).
